Organism: Homo sapiens

Transport:
Tetrahydrofolic acid: Cytosol => Mitochondrion; transporter in Mitochondrial Outer Membrane
10-Formyltetrahydrofolate: Mitochondrion => Cytosol; transporter in Mitochondrion

Function:
Transports folate across the inner membranes of mitochondria.

Enzyme or complex: Mitochondrial Folate Transporter (Mitochondrial folate transporter/carrier, SLC25A32, MFT, MFTC, UniProt Q9H2D1)